Reaction: ATP + Coenzyme A + 2,4-Dichlorobenzoate <-> Diphosphate + AMP + 2,4-Dichlorobenzoyl-CoA (SABIO-RK)